TRAP-SMCC mediator complex
Homo sapiens, CORUM

Several identical subunits appear in protein complexes like DRIP/ARC, CRSP, NAT, PC2, SMCC and Mediator, indicating that unique classes of transcription activators may share common sets or subsets of cofactors.

Functions: protein binding; nucleus; positive regulation of DNA-templated transcription
Purification: affinity chromatography technology; cosedimentation through density gradient
Reference: PMID 14638676

Subunits (10):
- MED22 (mediator complex subunit 22): Mediator of RNA polymerase II transcription subunit 22
- MED18 (mediator complex subunit 18): Mediator of RNA polymerase II transcription subunit 18
- MED11 (mediator complex subunit 11): Mediator of RNA polymerase II transcription subunit 11
- MED25 (mediator complex subunit 25): Mediator of RNA polymerase II transcription subunit 25
- MED4 (mediator complex subunit 4): Mediator of RNA polymerase II transcription subunit 4
- MED8 (mediator complex subunit 8): Mediator of RNA polymerase II transcription subunit 8
- MED1 (mediator complex subunit 1): Mediator of RNA polymerase II transcription subunit 1
- MED29 (mediator complex subunit 29): Mediator of RNA polymerase II transcription subunit 29
- MED17 (mediator complex subunit 17): Mediator of RNA polymerase II transcription subunit 17
- MED19 (mediator complex subunit 19): Mediator of RNA polymerase II transcription subunit 19
